Regulator: NOTCH4
Type: protein
Organism: Homo sapiens
Identifier: Q99466
Protein name: Neurogenic locus notch homolog protein 4

Targets:
- NOTCH4 up-regulates MAML2 by binding. PMID 12386158
- NOTCH4 up-regulates MAML3 by binding. PMID 12370315
- NOTCH4 increases the expression of HEY2 by transcriptional regulation (indirect). PMID 12548545